Pathway figure: Strategies to reduce the expression of mutant huntingtin
Paper: Reactive Species in Huntington Disease: Are They Really the Radicals You Want to Catch?. José Bono-Yagüe, et al. Antioxidants (Basel). 2020 Jul;9(7):577. PMC7401865, F2

Caption: Strategies to reduce the expression of mutant huntingtin. The expression of mHtt causes a range of catastrophic events that disrupt neuronal functions, which can lead to cell death: gene expression disruption, abnormal expansions of CAG tandems, autophagy disruption, oxidative stress, etc. Many strategies to stop the progression of these events have been assayed, such as targeting oxidative stress by scavenging free radicals. However, the sources of reactive species remain, and further free radicals may be produced. We suggest that removing the cause of the production of these reactive species may be a more efficient way to treat HD. For example, ablation of the mutant allele of HTT by means of CRISPR will stop the production of mHtt, constituting a permanent cure for HD. This strategy lacks maturity; knocking down the gene using ssODN or RNAi may be a more practical approach. Antibodies against mHtt can be designed with ubiquitine ligase domains, and once introduced into cells, can target the toxic mHtt to degradation. Finally, mHtt can be degraded, taking advantage of the natural pathway of damaged protein clearance of the cell, autophagy. Activators of AMPK, a well-known autophagy inducer, may be considered as potential HD treatments, because they can reactivate autophagy in cells stressed by mHtt, which is ussually blocked in mouse models and patients with HD. The activation of AMPK results in reduced inflammation. Metformin has been shown to be a good candidate to reduce toxicity induced by mHtt. This drug is a regular treatment for type 2 diabetics, so its use has been widely investigated, and it has been shown to have few side effects. Metformin shows strong anti-inflammatory and antioxidant properties, AMPK-dependent and independent, and induces DNA stability, which may be useful to stop expansions of CAG tandems.
